EGR4 (early growth response 4)
Homo sapiens, CollecTRI

Content: signed transcription factor to target gene interactions collected from curated and text-mined resources

Activated targets (7):
- DLX5 (distal-less homeobox 5): Pavlidis2021; PMID 25411851
- IL2 (interleukin 2): CytReg; PMID 12560487
- PTHLH (parathyroid hormone like hormone): Pavlidis2021; PMID 25411851
- RAB15 (RAB15, member RAS oncogene family): Pavlidis2021; PMID 25411851
- SAMD5 (sterile alpha motif domain containing 5): Pavlidis2021; PMID 25411851
- SYNPO (synaptopodin): Pavlidis2021; PMID 25411851
- TNF (tumor necrosis factor): CytReg, GOA; PMID 12560487

Repressed targets (1):
- FOS (Fos proto-oncogene, AP-1 transcription factor subunit): ExTRI, GEREDB, NTNU curated; PMID 9396630

Targets with no sign in the literature, counted as activated by default (7):
- IL1A (interleukin 1 alpha): ExTRI; PMID 8939459
- MAPK1 (mitogen-activated protein kinase 1): ExTRI; PMID 8939459
- NGF (nerve growth factor): ExTRI; PMID 8939459
- PRKACA (protein kinase cAMP-activated catalytic subunit alpha): ExTRI; PMID 9387876
- SERPINE2 (serpin family E member 2): ExTRI, NTNU curated; PMID 8268720
- SLC12A5 (solute carrier family 12 member 5): ExTRI; PMID 17192429
- VGF (VGF nerve growth factor inducible): ExTRI; PMID 8939459
